Koduru2022 - Lactococcus lactis subsp. lactis IL1403 (BioModels MODEL2210190010): Arginine and proline metabolism
Organism: Lactococcus lactis
16 reactions and 16 genes.

reaction | equation | compartment | EC | gene rule | PMID
acetylornithine deacetylase | N2 Acetyl L ornithine + H2O => Acetate + L_Ornithine | cytoplasm | 3.5.1.16 | COBRAProtein27 [L0115] | -
ornithine carbamoyltransferase | Carbamoyl_phosphate + L_Ornithine <=> L_Citrulline + H + Phosphate | cytoplasm | 2.1.3.3 | COBRAProtein380 [L0109] or COBRAProtein379 [L0108] | -
ornithine transacetylase | N2 Acetyl L ornithine + L_Glutamate <=> N Acetyl L glutamate + L_Ornithine | cytoplasm | 2.3.1.35 | COBRAProtein387 [L0105] | -
acetylglutamate kinase | N Acetyl L glutamate + ATP => N Acetyl L glutamyl 5 phosphate + ADP | cytoplasm | 2.7.2.8 | COBRAProtein17 [L0107] | -
N acetyl g glutamyl phosphate reductase | N Acetyl L glutamate 5 semialdehyde + NADP+ + Phosphate <=> N Acetyl L glutamyl 5 phosphate + H + Nicotinamide adenine dinucleotide phosphate reduced | cytoplasm | 1.2.1.38 | COBRAProtein52 [L0104] | -
L ornithine carboxy lyase putrescine forming | H + L_Ornithine => CO2 + Putrescine | cytoplasm | 4.1.1.17 | COBRAProtein166 [L0121] | -
argininosuccinate lyase | N omega L Arginino succinate <=> L_Arginine + Fumarate | cytoplasm | 4.3.2.1 | COBRAProtein79 [L0114] | -
arginine deiminase | L_Arginine + H2O => L_Citrulline + H + Ammonia | cytoplasm | 3.5.3.6 | COBRAProtein77 [L0329] | -
Carbamate kinase reversible | ATP + CO2 + Ammonium <=> ADP + Carbamoyl_phosphate + 2 H | cytoplasm | 2.7.2.2 | COBRAProtein115 [L93826] or COBRAProtein114 [L92850] or COBRAProtein113 [L0112] | -
carbamoyl phosphate N2 acetyl L ornithine carbamoyltransferase | N2 Acetyl L ornithine + Carbamoyl_phosphate => N-acetylcitrulline + Diphosphate | cytoplasm | 2.1.3.9 | COBRAProtein503 [L0043] | -
glutamate 5 kinase | ATP + L_Glutamate => ADP + L Glutamate 5 phosphate | cytoplasm | 2.7.2.11 | COBRAProtein260 [L0117] | -
glutamate 5 semialdehyde dehydrogenase | L Glutamate 5 phosphate + H + Nicotinamide adenine dinucleotide phosphate reduced => L Glutamate 5 semialdehyde + NADP+ + Phosphate | cytoplasm | 1.2.1.41 | COBRAProtein233 [L0116] | -
L glutamate 5 semialdehyde dehydratase spontaneous | L Glutamate 5 semialdehyde <=> 1 Pyrroline 5 carboxylate + H2O + H | cytoplasm | - | - | -
pyrroline 5 carboxylate reductase | 1 Pyrroline 5 carboxylate + 2 H + Nicotinamide adenine dinucleotide phosphate reduced => NADP+ + L_Proline | cytoplasm | 1.5.1.2 | COBRAProtein389 [L135991] | -
L-Proline:NAD+ 5-oxidoreductase | 1 Pyrroline 5 carboxylate + 2 H + Nicotinamide adenine dinucleotide reduced => NAD+ + L_Proline | cytoplasm | 1.5.1.2 | COBRAProtein389 [L135991] | -
N-acetylglutamate synthase | Acetyl_CoA + L_Glutamate => N Acetyl L glutamate + Coenzyme_A + H | cytoplasm | 2.3.1.1 | COBRAProtein387 [L0105] | -